Adrenic acid (cpd16342) in ModelSEED biochemistry

formula C22H35O2, charge -1, mass 331.0; SMILES CCCCC/C=C\C/C=C\C/C=C\C/C=C\CCCCCC(=O)[O-]; InChIKey TWSWSIQAPQLDBP-DOFZRALJSA-M

Synonyms: (7Z,10Z,13Z,16Z)-Docosa-7,10,13,16-tetraenoic acid; (7Z,10Z,13Z,16Z)-docosa-7,10,13,16-tetraenoate; (7Z,10Z,13Z,16Z)-docosa-7,10,13,16-tetraenoic acid; (7Z,10Z,13Z,16Z)-docosatetraenoate; 7,10,13,16-Docosatetraenoic acid; C22:4(omega-6)(1-); adrenate

KEGG C16527; MetaCyc CPD-13791, CPD-17322; ChEBI 77225; BiGG adrn

Formed in:
- H2O + (7Z,10Z,13Z,16Z)-Docosatetraenoyl-CoA => CoA + H+ + Adrenic acid (rxn11726, EC 3.1.2.-)
- O2 + Arachidonate + Donor-H2 <=> 2 H2O + Adrenic acid + Acceptor (rxn23175)
- H2O + 1-(7Z,10Z,13Z,16Z-docosatetraenoyl)-glycerol => H+ + Glycerol + Adrenic acid (rxn54405)